A drug

Properties
- Formula: C19H19N. C4H4O4
- Exact mass: 377.1627
- Mol weight: 377.43

Efficacy
- Antidepressant, alpha2-Adrenergic receptor antagonist

Targets
- ADRA2

Pathways of the targets
- Neuroactive ligand-receptor interaction (hsa04080)

Interactions
- Drug interaction

Class
- Cardiovascular agent
- DG01466  Adrenergic receptor antagonist
- DG01465  alpha-Adrenergic receptor antagonist
- DG01460  alpha2-Adrenergic receptor antagonist
- Neuropsychiatric agent
- DG01729  Tetracyclic antidepressant
- DG03077  Noradrenergic and specific serotonergic antidepressant (NaSSA)

The drug described above: Setiptiline maleate (JAN)
KEGG drug D02034
Also called: Tecipul (TN)

Classification
- Therapeutic category of drugs in Japan > 1  Agents affecting nervous system and sensory organs > 11  Agents affecting central nervous system > 117  Psychotropics > 1179  Others
- Drug groups > Cardiovascular agent > DG01466  Adrenergic receptor antagonist > DG01465  alpha-Adrenergic receptor antagonist > DG01460  alpha2-Adrenergic receptor antagonist > DG01231  Setiptiline
- Drug groups > Neuropsychiatric agent > DG01729  Tetracyclic antidepressant > DG01231  Setiptiline
- Drug groups > Neuropsychiatric agent > DG03077  Noradrenergic and specific serotonergic antidepressant (NaSSA) > DG01231  Setiptiline
- Target-based classification of drugs > G Protein-coupled receptors > Rhodopsin family > Adrenaline > ADRA2

Comment
- Therapeutic category: 1179
- Chemical structure group: DG01231
- Product (DG01231): D02034<JP>

Cross-references
- CAS: 85650-57-3
- PubChem: 7849096
- ChEBI: 176786
- LigandBox: D02034
- J-GLOBAL: J263.325F
